Adonixanthin (cpd14692) in ModelSEED biochemistry

formula C40H54O3, charge 0, mass 582.0; SMILES CC1=C(/C=C/C(C)=C/C=C/C(C)=C/C=C/C=C(C)/C=C/C=C(C)/C=C/C2=C(C)C(=O)[C@@H](O)CC2(C)C)C(C)(C)C[C@H](O)C1; InChIKey YECXHLPYMXGEBI-ZNQVSPAOSA-N

Synonyms: (3S,3'R)-3,3'-dihydroxy-beta,beta-caroten-4-one; (3S,3'R)-4-ketozeaxanthin; (3S,3'R)-adonixanthin; (3S,3'R)-dihydroxy-4-keto-beta,beta-carotene; 3,3'-dihydroxy-4-keto-beta,beta-carotene; 4-Ketozeaxanthin; all-trans-adonixanthin; all-trans-beta-doradexanthin

KEGG C15968; MetaCyc CPD-7852; ChEBI 80217

Formed in:
- 3-Hydroxyechinenone => Adonixanthin (rxn07400, EC 1.14.13.-, 1.14.13.129)
- Zeaxanthin => Adonixanthin (rxn07402)
- NADH + O2 + H+ + 3-Hydroxyechinenone => H2O + NAD + Adonixanthin (rxn15692, EC 1.14.13.129)
- O2 + Zeaxanthin + Donor-H2 <=> H2O + 2 H+ + Adonixanthin + Acceptor (rxn24673, EC 1.14.99.-)
- 3-Hydroxyechinenone => Adonixanthin (rxn31725, EC 1.14.13.-)
- NADH + O2 + H+ + 3-Hydroxyechinenone => H2O + NAD + Adonixanthin (rxn39823)
- 2 O2 + Zeaxanthin + 2 Donor-H2 <=> 3 H2O + Adonixanthin + 2 Acceptor (rxn44884)
- 4,4-dihydroxyzeaxanthin => H2O + Adonixanthin (rxn48206)
- 2 O2 + 4 H+ + Zeaxanthin + 2 Donor-H2 <=> 3 H2O + Adonixanthin + 2 Sulfur-Acceptors (rxn54154)
Consumed in:
- Adonixanthin => Astaxanthin (rxn07404)
- O2 + Adonixanthin + Donor-H2 <=> H2O + 2 H+ + Acceptor + 3,3'-dihydroxy-4,4'-diketo-beta,beta-carotene (rxn24674, EC 1.14.99.-)
- 2 O2 + Adonixanthin + 2 Donor-H2 <=> 3 H2O + 2 Acceptor + 3,3'-dihydroxy-4,4'-diketo-beta,beta-carotene (rxn40714, EC 1.14.99.64)
- NADH + O2 + H+ + Adonixanthin => H2O + NAD + 2-hydroxyadonixanthin (rxn42469)
- 2 NADH + 2 O2 + 2 H+ + Adonixanthin => 2 H2O + 2 NAD + 2,2'-dihydroxyadonixanthin (rxn44502)
- O2 + Adonixanthin + Donor-H2 <=> H2O + Acceptor + 3,3',4'-trihydroxy-4-keto-beta,beta-carotene (rxn45573)
- 2 O2 + 4 H+ + Adonixanthin + 2 Donor-H2 <=> 3 H2O + Astaxanthin + 2 Sulfur-Acceptors (rxn54155)